Organism: Suillus grevillei (Larch bolete) (Boletus elegans)

Member: Atromentin synthetase greA, gene greA, UniProt I6NXV7, EC 6.4.1.10
  2 3-(4-hydroxyphenyl)pyruvate + 2 ATP => atromentin + 2 AMP + 2 diphosphate + H(+) [RHEA:63968] PMID:22730234
  Function: An L-tyrosine:2-oxoglutarate aminotransferase and atromentin synthetase greA catalyze consecutive steps to turn over L-tyrosine into atromentin, which represents the generic precursor molecule for the entire terphenylquinone and pulvinic acid family of pigments, which are widely distributed secondary metabolites in homobasidiomycetes. The first step catalyzed by the aminotransferase converts L-tyrosine in to 4-hydroxyphenylpyruvate (4-HPP). Adenylation of two 4-HPP monomers by the greA adenylation (A) domain, covalent tethering of the monomers as a thioester and oxoester onto the greA thiolation (T) and thioesterase (TE) domains, respectively, and symmetric C-C-bond formation between two monomers catalyzed by the greA TE domain leads to atromentin.
  Evidence for the pathway: curator inference (PMID:22730234)

Pathway: Secondary metabolite biosynthesis in Suillus grevillei (Larch bolete) (Boletus elegans).
